beta-D-fructofuranose 1-phosphate(2-)
Type: small molecule
Organism: Homo sapiens
Identifier: CHEBI:138881

Targets:
beta-D-fructofuranose 1-phosphate(2-) (small molecule) up-regulates the activity of D-glyceraldehyde (small molecule) as its precursor. PMID 10970798
beta-D-fructofuranose 1-phosphate(2-) (small molecule) up-regulates the activity of glycerone phosphate(2-) (small molecule) as its precursor. PMID 10970798